7-cyano-7-deazaguanine biosynthesis in Escherichia coli O7:K1 (strain IAI39 / ExPEC)

Class: Purine metabolism

Member: 7-cyano-7-deazaguanine synthase, gene queC (ECIAI39_0229), UniProt B7NJ50, EC 6.3.4.20
  7-carboxy-7-carbaguanine + NH4(+) + 2 ATP => 7-cyano-7-carbaguanine + 2 AMP + 2 diphosphate + 2 H(+) [RHEA:27982]
  7-carboxy-7-carbaguanine + ATP + H(+) => 7-carboxyadenylyl-7-carbaguanine + diphosphate [RHEA:85175]
  7-carboxyadenylyl-7-carbaguanine + NH4(+) => 7-amido-7-carbaguanine + AMP + 2 H(+) [RHEA:85179]
  7-amido-7-carbaguanine + ATP => 7-iminomethyladenylyl-7-carbaguanine + diphosphate [RHEA:85183]
  7-iminomethyladenylyl-7-carbaguanine => 7-cyano-7-carbaguanine + AMP + H(+) [RHEA:85187]
  Cofactors: Zn(2+)
  Evidence for the pathway: by sequence model
